The Chlamydial Porin (CP) Family (TC 1.B.2)
===========================================

Transporter Classification Database family. Class 1: Channels/Pores; subclass 1.B: β-Barrel Porins. Superfamily: Outer Membrane Pore-forming Protein I (OMPP-I) Superfamily.

The chlamydial major outer membrane porin, MomP, OmpA, Omp1L2, or Omp1, functions to permit the diffusion of solutes through the intrareticular body membrane. It has ~402 amino acyl residues and is believed to be disulfide-bonded to two other outer membrane constituents, OmcA, a lipid-anchored 9 kDa protein with ~ 14 cys residues, and OmcB, a 60 kDa protein with ~37 cys (Findlay et al. 2005). A homologue, PorB, which transports neutral solutes poorly, has been shown to transport dicarboxylates such as 2-ketoglutarate (Kubo and Stephens, 2001).

MOMP trimers are stable under reducing conditions, although disulfide bonds appear to be present between the monomers of a trimer and between trimers (Sun et al., 2007). Cross-linking of the Chlamydial outer membrane complex (COMC) demonstrated that the MOMP is probably disulfide-linked and in a close spatial relationship with the 60- and 12-kDa cysteine-rich proteins, OmcB and OmcA, respectively. The trimers consist mainly of β-pleated sheet structures. Using a liposomal swelling assay, the MOMP was found to have porin activity, approximately 2 nm in diameter (Sun et al., 2007).